Alg6, ALG6, alpha-1,3-glucosyltransferase (Rattus norvegicus)

Lipid-related gene in the LIPID MAPS Proteome Database (LMP013478). Gene ID 362547. UniProt Q3T1L5.

Alternate names: dolichyl pyrophosphate Man9GlcNAc2 alpha-1,3-glucosyltransferase; asparagine-linked glycosylation protein 6 homolog; dolichyl-P-Glc:Man9GlcNAc2-PP-dolichyl glucosyltransferase; dol-P-Glc:Man(9)GlcNAc(2)-PP-Dol alpha-1,3-glucosyltransferase; asparagine-linked glycosylation 6, alpha-1,3-glucosyltransferase homolog; asparagine-linked glycosylation 6 homolog (yeast, alpha-1,3,-glucosyltransferase); asparagine-linked glycosylation 6 homolog (S. cerevisiae, alpha-1,3-glucosyltransferase);
Map Location: 5q33
EC Number: 2.4.1.267
Catalytic Activity: Dolichyl beta-D-glucosyl phosphate + D-Man- alpha-(1->2)-D-Man-alpha-(1->2)-D-Man-alpha-(1->3)-[D-Man-alpha- (1->2)-D-Man-alpha-(1->3)-(D-Man-alpha-(1->2)-D-Man-alpha-(1->6))- D-Man-alpha-(1->6)]-D-Man-beta-(1->4)-D-GlcNAc-beta-(1->4)-D- GlcNAc-diphosphodolichol = D-Glc-alpha-(1->3)-D-Man-alpha-(1->2)- D-Man-alpha-(1->2)-D-Man-alpha-(1->3)-[D-Man-alpha-(1->2)-D-Man- alpha-(1->3)-(D-Man-alpha-(1->2)-D-Man-alpha-(1->6))-D-Man-alpha- (1->6)]-D-Man-beta-(1->4)-D-GlcNAc-beta-(1->4)-D-GlcNAc- diphosphodolichol + dolichyl phosphate.
Function: Adds the first glucose residue to the lipid-linked oligosaccharide precursor for N-linked glycosylation. Transfers glucose from dolichyl phosphate glucose (Dol-P-Glc) onto the lipid-linked oligosaccharide Man(9)GlcNAc(2)-PP-Dol (By similarity)
Pathway: Protein modification; protein glycosylation.
Similarity: Belongs to the ALG6/ALG8 glucosyltransferase family
Subcellular Location: Endoplasmic reticulum membrane {ECO:0000305}; Multi-pass membrane protein .
KEGG pathways: Metabolic pathways; N-Glycan biosynthesis; N-glycan precursor biosynthesis
GO function: transferase activity, transferring hexosyl groups (IEA)
GO process: protein glycosylation (IEA)
GO component: endoplasmic reticulum membrane (IEA); integral component of membrane (IEA)
Domains: Glycosyl transferase, ALG6/ALG8